Automatic matches of the figure's words to Homo sapiens gene names (unchecked): COX5A

Caption: The workflow of TGF-β pathway signature-associated HNSCC prognosis analysis.
Paper: TGF-β Signaling Pathway-Based Model to Predict the Subtype and Prognosis of Head and Neck Squamous Cell Carcinoma. Lian Zheng, et al. Front Genet. 2022;13:862860. PMC9108263, F1
Pathway figure: TGFB Signaling Pathway-Based Model to Predict the Subtype and Prognosis of Head and Neck Squamous Cell Carcinoma
